Pathway: UDP-N-acetyl-alpha-D-glucosamine biosynthesis
Organism: Xylella fastidiosa (strain Temecula1 / ATCC 700964)

Class: Nucleotide-sugar biosynthesis

Sub-pathway: N-acetyl-alpha-D-glucosamine 1-phosphate from alpha-D-glucosamine 6-phosphate (route II)
Step 2 of 2: Bifunctional protein GlmU, gene glmU (PD_0425), UniProt Q87E93, EC 2.7.7.23, 2.3.1.157
  alpha-D-glucosamine 1-phosphate + acetyl-CoA = N-acetyl-alpha-D-glucosamine 1-phosphate + CoA + H(+) [RHEA:13725]
  N-acetyl-alpha-D-glucosamine 1-phosphate + UTP + H(+) = UDP-N-acetyl-alpha-D-glucosamine + diphosphate [RHEA:13509]
  Cofactors: Mg(2+)
  Location: Cytoplasm
  Evidence for the pathway: by sequence model

Sub-pathway: UDP-N-acetyl-alpha-D-glucosamine from N-acetyl-alpha-D-glucosamine 1-phosphate
Step 1 of 1: Bifunctional protein GlmU, gene glmU (PD_0425), UniProt Q87E93, EC 2.7.7.23, 2.3.1.157
  alpha-D-glucosamine 1-phosphate + acetyl-CoA = N-acetyl-alpha-D-glucosamine 1-phosphate + CoA + H(+) [RHEA:13725]
  N-acetyl-alpha-D-glucosamine 1-phosphate + UTP + H(+) = UDP-N-acetyl-alpha-D-glucosamine + diphosphate [RHEA:13509]
  Cofactors: Mg(2+)
  Location: Cytoplasm
  Function: Catalyzes the last two sequential reactions in the de novo biosynthetic pathway for UDP-N-acetylglucosamine (UDP-GlcNAc). The C-terminal domain catalyzes the transfer of acetyl group from acetyl coenzyme A to glucosamine-1-phosphate (GlcN-1-P) to produce N-acetylglucosamine-1-phosphate (GlcNAc-1-P), which is converted into UDP-GlcNAc by the transfer of uridine 5-monophosphate (from uridine 5-triphosphate), a reaction catalyzed by the N-terminal domain.
  Evidence for the pathway: by sequence model
